allyl alcohol
Caenorhabditis elegans, Comparative Toxicogenomics Database, MeSH C006463

Interactions in context:
- ADH-1 protein affects the susceptibility to allyl alcohol (PMID 22486589)
- ADH-5 protein affects the susceptibility to allyl alcohol (PMID 22486589)
